AMP biosynthesis via de novo pathway in Crocosphaera subtropica (strain ATCC 51142 / BH68) (Cyanothece sp. (strain ATCC 51142))

Class: Purine metabolism

Sub-pathway: AMP from IMP
Step 1 of 2: Adenylosuccinate synthetase, gene purA (cce_4221), UniProt B1WSJ0, EC 6.3.4.4
  IMP + L-aspartate + GTP = N(6)-(1,2-dicarboxyethyl)-AMP + GDP + phosphate + 2 H(+) [RHEA:15753]
  Cofactors: Mg(2+)
  Location: Cytoplasm
  Evidence for the pathway: by sequence model
